Target: Plasmodium falciparum histone acetyltransferase GCN5
Class: protein
Family: Chromatin modifying enzymes (Plasmodium spp.)

Ligands:
1. L-45 (inhibitor, inhibition; pKd 6.6; plasmodium falciparum; PMID 27966810)
2. SGC-CBP30 (pIC50 5.5; plasmodium falciparum dd2; [3H]-hypoxanthine incorporation assay (72 h with synchronous parasites); PMID 29631126)